Subunit: TGFB1
Organism: Homo sapiens

Complexes listed under this subunit:
1. TGFB1 x2, NRROS [PDB; PDB:7y1r]
2. TGFB1 x8, LRRC32 x2 [PDB; PDB:8vsc, PDB:6gff, PDB:8c7h, PDB:8rew]
3. TGF-beta-1 complex: TGFB1 x2 [ComplexPortal, PDB; PMID 23979707, 29109152, 25209176, 12065756, 14755292, 8679613, 1333888, 20207738, 22943793; PDB:6p7j, PDB:1kld, PDB:8udz, PDB:1klc, PDB:1kla, PDB:5vqp, PDB:4kv5]